# phosphonate transport system substrate-binding protein
KEGG ortholog K02044
Symbol: phnD

[Pathways]
ABC transporters (map02010)

[Functional classification]
KEGG Orthology (KO) > Brite Hierarchies > Protein families: signaling and cellular processes > Transporters
Transporters > ABC transporters, prokaryotic type > Phosphate and amino acid transporters > Phosphonate transporter

[Genes in model organisms]
Escherichia coli K-12 MG1655: phnD
Pseudomonas aeruginosa PAO1: PA3313, PA3383

[Cross-references]
COG: COG3221
TC: 3.A.1.9

[References]
Metcalf WW and Wanner BL. Mutational analysis of an Escherichia coli fourteen-gene operon for phosphonate degradation, using TnphoA' elements. J Bacteriol 175:3430-42 (1993) PMID:8388873
Makino K et al. Molecular analysis of the cryptic and functional phn operons for phosphonate use in Escherichia coli K-12. J Bacteriol 173:2665-72 (1991) PMID:1840580
Gebhard S et al. The Phn system of Mycobacterium smegmatis: a second high-affinity ABC-transporter for phosphate. Microbiology 152:3453-65 (2006) doi:10.1099/mic.0.29201-0
